Pathway figure: Possible pathway for tributyltin (TBT)-generated oxidative stress in neuronal cells
Paper: Organotins in Neuronal Damage, Brain Function, and Behavior: A Short Review. Igor Ferraz da Silva, et al. Front Endocrinol (Lausanne). 2017;8:366. PMC5766656, Figure 1
Possible Homo sapiens genes, matched automatically to the figure's text: GSTA5, GSTA3, AKT2, GSTO2, GSTM3, GSTT2, GSTA4, AKT1, AKT3, GSTO1, GSTZ1, GSTA1, GSTA2, GSTM2, GSTM4, GSTM1, GSTP1, GSTM5, GSTT2B, GSTK1

Caption: A possible pathway for tributyltin (TBT)-generated oxidative stress in neuronal cells. Considering the data of Ishihara and colleagues (), supported by data of other groups, TBT leads to neuronal reactive oxygen species (ROS) production by a reduction in the estrogen levels, leading to impairments in the Akt signaling and subsequent downregulation of glutathione S-transferase (GST), an important antioxidant mechanism to protect neuronal normal function.
